Atazanavir
KEGG drug group DG00657

Class:
- Antiviral
- DG03107  Anti-HIV agent
- DG01647  HIV protease inhibitor
- Metabolizing enzyme inhibitor
- DG02852  CYP3A/CYP3A4 inhibitor
- DG01522  CYP3A4 inhibitor
- DG02887  UGT1A1 inhibitor

Members:
- D07471  Atazanavir (INN)
- D01276  Atazanavir sulfate (JAN/USAN)  <US>

Comment:
- ATC code: J05AE08
